microtermolide A biosynthetic gene cluster from Streptomyces sp. MspMP-M5 (MIBiG BGC0001332)

Organism: Streptomyces sp. MspMP-M5 (NCBI taxon 1155718)
Biosynthetic class: NRPS, Type I; PKS
Locus: NZ_KB891904.1, positions 1-42086
Annotation: completeness unknown, quality questionable.

Compounds
microtermolide A: C23H37N3O6, 451.2682 Da; SMILES CCC[C@@H](C)[C@@H]1[C@H](C(=O)NC(=C)/C=C/C(=O)N[C@H](C(=O)N[C@@H](C(=O)O1)C(C)C)C)CCO; bioactivity: cytotoxic; database ids pubchem:60149579

Genes, in cluster order
B073_RS40860 (WP_018540593.1; 2855 aa, - strand): type I polyketide synthase. predicted role: biosynthetic; domain order PKS_KS(Hybrid-KS) - PKS_AT - ACP - PKS_KS(Modular-KS) - PKS_AT - PKS_DH - PKS_KR - PKS_PP
B073_RS0123835 (WP_018540594.1; 127 aa, + strand): nuclear transport factor 2 family protein
B073_RS0123840 (WP_018540595.1; 392 aa, + strand): hypothetical protein. predicted role: biosynthetic, additional
B073_RS0123845 (WP_051094164.1; 529 aa, - strand): aminotransferase class III-fold pyridoxal phosphate-dependent enzyme. predicted role: biosynthetic, additional; domain order Aminotran_3
B073_RS42920 (WP_018540597.1; 599 aa, - strand): BTAD domain-containing putative transcriptional regulator. predicted role: regulatory
B073_RS0123855 (WP_234025150.1; 251 aa, - strand): alpha/beta fold hydrolase. predicted role: biosynthetic, additional; domain order Thioesterase
B073_RS0123860 (WP_018540599.1; 276 aa, - strand): alpha/beta fold hydrolase. predicted role: biosynthetic, additional; domain order Thioesterase
B073_RS0123865 (WP_026247673.1; 65 aa, - strand): (4Fe-4S)-binding protein. predicted role: other
fabG (B073_RS0123870, WP_018540601.1; 255 aa, - strand): 3-oxoacyl-ACP reductase FabG. predicted role: biosynthetic, additional; domain order PKS_KR; EC 1.1.1.100
B073_RS0123875 (WP_106731933.1; 1917 aa, - strand): type I polyketide synthase. predicted role: biosynthetic; domain order PKS_KS(Hybrid-KS) - PKS_AT - PKS_KR - PKS_DH2 - PCP; EC 6.4.-.-
B073_RS0123880 (WP_018540603.1; 1107 aa, - strand): non-ribosomal peptide synthetase. predicted role: biosynthetic; domain order Condensation_LCL - AMP-binding - PCP
B073_RS0123885 (WP_018540604.1; 1092 aa, - strand): type I polyketide synthase. predicted role: biosynthetic; domain order PKS_KS(Hybrid-KS) - PKS_AT - PKS_PP
B073_RS0123890 (WP_158690194.1; 185 aa, - strand): hypothetical protein
ccrA (B073_RS0123895, WP_018540606.1; 447 aa, - strand): crotonyl-CoA carboxylase/reductase. predicted role: biosynthetic, additional; domain order PKS_ER; EC 1.3.1.85
B073_RS0123900 (WP_018540607.1; 3111 aa, + strand): non-ribosomal peptide synthetase. predicted role: biosynthetic; domain order Condensation_LCL - AMP-binding - PCP - Condensation_LCL - AMP-binding - PCP - Epimerization - TIGR01720 - Condensation_LCL

Assembly line
Modules named Unk have no recorded position, so they may be out of order or listed twice.
Module Unk01 on B073_RS0123880 (NRPS type1): adenylation selecting serine [Structure-based inference; Sequence-based prediction]
Module Unk02 on B073_RS0123900 (NRPS type1): adenylation selecting alanine [Structure-based inference; Sequence-based prediction]
Module Unk03 on B073_RS0123900 (NRPS type1): adenylation selecting valine [Structure-based inference; Sequence-based prediction]

References: PMID 28221346